Reactions with no subsystem in Rhodotorula toruloides (part 14 of 20)
Subsystem of rhto, a genome-scale metabolic model of Rhodotorula toruloides. It holds 2946 reactions and 324 genes.

1998. TAG lipase (1-18:1, 2-18:1, 3-18:0), lipid particle (r_3294)
   triglyceride (1-18:1, 2-18:1, 3-18:0) + H2O => H+ + stearate + diglyceride (1-18:1, 2-18:1)  (lipid particle)
   Genes: RHTO_00361

1999. TAG (1-18:1, 2-18:1, 3-18:1) transport, ER membrane-lipid particle (r_3716)
   triglyceride (1-18:1, 2-18:1, 3-18:1) [endoplasmic reticulum membrane] <=> triglyceride (1-18:1, 2-18:1, 3-18:1) [lipid particle]
   Note: Modeling reaction required for intercellular transport, gene unknown

2000. TAG lipase (1-18:1, 2-18:1, 3-18:1), lipid particle (r_3295)
   triglyceride (1-18:1, 2-18:1, 3-18:1) + H2O => H+ + oleate + diglyceride (1-18:1, 2-18:1)  (lipid particle)
   Genes: RHTO_00361

2001. ergosteryl palmitoleate transport, ER membrane-lipid particle (r_3721)
   ergosteryl palmitoleate [endoplasmic reticulum membrane] <=> ergosteryl palmitoleate [lipid particle]
   Note: Modeling reaction required for intercellular transport, gene unknown

2002. ergosteryl oleate transport, ER membrane-lipid particle (r_3722)
   ergosteryl oleate [endoplasmic reticulum membrane] <=> ergosteryl oleate [lipid particle]
   Note: Modeling reaction required for intercellular transport, gene unknown

2003. episteryl palmitoleate transport, ER membrane-lipid particle (r_3723)
   episteryl palmitoleate [endoplasmic reticulum membrane] <=> episteryl palmitoleate [lipid particle]
   Note: Modeling reaction required for intercellular transport, gene unknown

2004. episteryl ester hydrolase (16:1), lipid particle (r_3254), EC 3.1.1.13
   H2O + episteryl palmitoleate => H+ + palmitoleate + episterol  (lipid particle)
   Genes: RHTO_01062
   Note: Included by getModelFromHomology

2005. episteryl oleate transport, ER membrane-lipid particle (r_3724)
   episteryl oleate [endoplasmic reticulum membrane] <=> episteryl oleate [lipid particle]
   Note: Modeling reaction required for intercellular transport, gene unknown

2006. episteryl ester hydrolase (18:1), lipid particle (r_3255), EC 3.1.1.13
   H2O + episteryl oleate => H+ + oleate + episterol  (lipid particle)
   Genes: RHTO_01062
   Note: Included by getModelFromHomology

2007. fecosteryl palmitoleate transport, ER membrane-lipid particle (r_3725)
   fecosteryl palmitoleate [endoplasmic reticulum membrane] <=> fecosteryl palmitoleate [lipid particle]
   Note: Modeling reaction required for intercellular transport, gene unknown

2008. fecosteryl ester hydrolase (16:1), lipid particle (r_3256), EC 3.1.1.13
   H2O + fecosteryl palmitoleate => fecosterol + H+ + palmitoleate  (lipid particle)
   Genes: RHTO_01062
   Note: Included by getModelFromHomology

2009. fecosteryl oleate transport, ER membrane-lipid particle (r_3726)
   fecosteryl oleate [endoplasmic reticulum membrane] <=> fecosteryl oleate [lipid particle]
   Note: Modeling reaction required for intercellular transport, gene unknown

2010. fecosteryl ester hydrolase (18:1), lipid particle (r_3257), EC 3.1.1.13
   H2O + fecosteryl oleate => fecosterol + H+ + oleate  (lipid particle)
   Genes: RHTO_01062
   Note: Included by getModelFromHomology

2011. lanosteryl palmitoleate transport, ER membrane-lipid particle (r_3727)
   lanosteryl palmitoleate [endoplasmic reticulum membrane] <=> lanosteryl palmitoleate [lipid particle]
   Note: Modeling reaction required for intercellular transport, gene unknown

2012. lanosteryl ester hydrolase (16:1), lipid particle (r_3258), EC 3.1.1.13
   H2O + lanosteryl palmitoleate => H+ + palmitoleate + lanosterol  (lipid particle)
   Genes: RHTO_01062
   Note: Included by getModelFromHomology

2013. lanosteryl oleate transport, ER membrane-lipid particle (r_3728)
   lanosteryl oleate [endoplasmic reticulum membrane] <=> lanosteryl oleate [lipid particle]
   Note: Modeling reaction required for intercellular transport, gene unknown

2014. lanosteryl ester hydrolase (18:1), lipid particle (r_3259), EC 3.1.1.13
   H2O + lanosteryl oleate => H+ + oleate + lanosterol  (lipid particle)
   Genes: RHTO_01062
   Note: Included by getModelFromHomology

2015. zymosteryl palmitoleate transport, ER membrane-lipid particle (r_3729)
   zymosteryl palmitoleate [endoplasmic reticulum membrane] <=> zymosteryl palmitoleate [lipid particle]
   Note: Modeling reaction required for intercellular transport, gene unknown

2016. zymosteryl ester hydrolase (16:1), lipid particle (r_3260), EC 3.1.1.13
   H2O + zymosteryl palmitoleate => H+ + zymosterol + palmitoleate  (lipid particle)
   Genes: RHTO_01062
   Note: Included by getModelFromHomology

2017. zymosteryl oleate transport, ER membrane-lipid particle (r_3730)
   zymosteryl oleate [endoplasmic reticulum membrane] <=> zymosteryl oleate [lipid particle]
   Note: Modeling reaction required for intercellular transport, gene unknown

2018. zymosteryl ester hydrolase (18:1), lipid particle (r_3261), EC 3.1.1.13
   H2O + zymosteryl oleate => H+ + zymosterol + oleate  (lipid particle)
   Genes: RHTO_01062
   Note: Included by getModelFromHomology

2019. phosphatidylcholine (1-16:0, 2-16:1) transport, ER membrane-lipid particle (r_3731)
   phosphatidylcholine (1-16:0, 2-16:1) [endoplasmic reticulum membrane] <=> phosphatidylcholine (1-16:0, 2-16:1) [lipid particle]
   Note: Modeling reaction required for intercellular transport, gene unknown

2020. phosphatidylcholine (1-16:1, 2-16:1) transport, ER membrane-lipid particle (r_3732)
   phosphatidylcholine (1-16:1, 2-16:1) [endoplasmic reticulum membrane] <=> phosphatidylcholine (1-16:1, 2-16:1) [lipid particle]
   Note: Modeling reaction required for intercellular transport, gene unknown

2021. phosphatidylcholine (1-18:0, 2-16:1) transport, ER membrane-lipid particle (r_3733)
   phosphatidylcholine (1-18:0, 2-16:1) [endoplasmic reticulum membrane] <=> phosphatidylcholine (1-18:0, 2-16:1) [lipid particle]
   Note: Modeling reaction required for intercellular transport, gene unknown

2022. phosphatidylcholine (1-18:1, 2-16:1) transport, ER membrane-lipid particle (r_3734)
   phosphatidylcholine (1-18:1, 2-16:1) [endoplasmic reticulum membrane] <=> phosphatidylcholine (1-18:1, 2-16:1) [lipid particle]
   Note: Modeling reaction required for intercellular transport, gene unknown

2023. phosphatidylcholine (1-16:0, 2-18:1) transport, ER membrane-lipid particle (r_3735)
   phosphatidylcholine (1-16:0, 2-18:1) [endoplasmic reticulum membrane] <=> phosphatidylcholine (1-16:0, 2-18:1) [lipid particle]
   Note: Modeling reaction required for intercellular transport, gene unknown

2024. phosphatidylcholine (1-16:1, 2-18:1) transport, ER membrane-lipid particle (r_3736)
   phosphatidylcholine (1-16:1, 2-18:1) [endoplasmic reticulum membrane] <=> phosphatidylcholine (1-16:1, 2-18:1) [lipid particle]
   Note: Modeling reaction required for intercellular transport, gene unknown

2025. phosphatidylcholine (1-18:0, 2-18:1) transport, ER membrane-lipid particle (r_3737)
   phosphatidylcholine (1-18:0, 2-18:1) [endoplasmic reticulum membrane] <=> phosphatidylcholine (1-18:0, 2-18:1) [lipid particle]
   Note: Modeling reaction required for intercellular transport, gene unknown

2026. phosphatidylcholine (1-18:1, 2-18:1) transport, ER membrane-lipid particle (r_3738)
   phosphatidylcholine (1-18:1, 2-18:1) [endoplasmic reticulum membrane] <=> phosphatidylcholine (1-18:1, 2-18:1) [lipid particle]
   Note: Modeling reaction required for intercellular transport, gene unknown

2027. 1-acylglycerophosphocholine (16:1) transport, ER membrane-lipid particle (r_3748)
   1-acylglycerophosphocholine (16:1) [endoplasmic reticulum membrane] <=> 1-acylglycerophosphocholine (16:1) [lipid particle]
   Note: Modeling reaction required for intercellular transport, gene unknown

2028. 1-acylglycerophosphoethanolamine (16:1) transport, ER membrane-lipid particle (r_3752)
   1-acylglycerophosphoethanolamine (16:1) [endoplasmic reticulum membrane] <=> 1-acylglycerophosphoethanolamine (16:1) [lipid particle]
   Note: Modeling reaction required for intercellular transport, gene unknown

2029. phosphatidate (1-16:0, 2-18:1) transport, lipid particle-ER membrane (r_3755)
   phosphatidate (1-16:0, 2-18:1) [lipid particle] <=> phosphatidate (1-16:0, 2-18:1) [endoplasmic reticulum membrane]
   Note: Modeling reaction required for intercellular transport, gene unknown

2030. phosphatidate (1-16:0, 2-18:1) transport, ER membrane-mitochondrial membrane (r_3763)
   phosphatidate (1-16:0, 2-18:1) [endoplasmic reticulum membrane] <=> phosphatidate (1-16:0, 2-18:1) [mitochondrial membrane]
   Note: Modeling reaction required for intercellular transport, gene unknown

2031. phosphatidate (1-16:0, 2-18:1) transport, ER membrane-Golgi membrane (r_3801)
   phosphatidate (1-16:0, 2-18:1) [endoplasmic reticulum membrane] <=> phosphatidate (1-16:0, 2-18:1) [Golgi membrane]
   Note: Modeling reaction required for intercellular transport, gene unknown

2032. phosphatidate (1-16:0, 2-18:1) transport, ER membrane-vacuolar membrane (r_3833)
   phosphatidate (1-16:0, 2-18:1) [endoplasmic reticulum membrane] <=> phosphatidate (1-16:0, 2-18:1) [vacuolar membrane]
   Note: Modeling reaction required for intercellular transport, gene unknown

2033. phosphatidate (1-16:0, 2-18:1) transport, cell envelope-ER membrane (r_3907)
   phosphatidate (1-16:0, 2-18:1) [cell envelope] <=> phosphatidate (1-16:0, 2-18:1) [endoplasmic reticulum membrane]
   Note: Modeling reaction required for intercellular transport, gene unknown

2034. phosphatidate (1-16:0, 2-18:1) [endoplasmic reticulum membrane] SLIME rxn (r_4081)
   phosphatidate (1-16:0, 2-18:1) [endoplasmic reticulum membrane] => 0.67494 phosphatidate backbone [endoplasmic reticulum membrane] + 0.25643 C16:0 chain [cytoplasm] + 0.28247 C18:1 chain [cytoplasm]
   Note: SLIME reaction

2035. phosphatidate transport (r_4057)
   phosphatidate backbone [endoplasmic reticulum membrane] => phosphatidate backbone [cytoplasm]
   Note: Modeling reaction required for intercellular transport, gene unknown

2036. phosphatidate (1-16:1, 2-18:1) transport, lipid particle-ER membrane (r_3756)
   phosphatidate (1-16:1, 2-18:1) [lipid particle] <=> phosphatidate (1-16:1, 2-18:1) [endoplasmic reticulum membrane]
   Note: Modeling reaction required for intercellular transport, gene unknown

2037. phosphatidate (1-16:1, 2-18:1) transport, ER membrane-mitochondrial membrane (r_3764)
   phosphatidate (1-16:1, 2-18:1) [endoplasmic reticulum membrane] <=> phosphatidate (1-16:1, 2-18:1) [mitochondrial membrane]
   Note: Modeling reaction required for intercellular transport, gene unknown

2038. phosphatidate (1-16:1, 2-18:1) transport, ER membrane-Golgi membrane (r_3802)
   phosphatidate (1-16:1, 2-18:1) [endoplasmic reticulum membrane] <=> phosphatidate (1-16:1, 2-18:1) [Golgi membrane]
   Note: Modeling reaction required for intercellular transport, gene unknown

2039. phosphatidate (1-16:1, 2-18:1) transport, ER membrane-vacuolar membrane (r_3834)
   phosphatidate (1-16:1, 2-18:1) [endoplasmic reticulum membrane] <=> phosphatidate (1-16:1, 2-18:1) [vacuolar membrane]
   Note: Modeling reaction required for intercellular transport, gene unknown

2040. phosphatidate (1-16:1, 2-18:1) transport, cell envelope-ER membrane (r_3908)
   phosphatidate (1-16:1, 2-18:1) [cell envelope] <=> phosphatidate (1-16:1, 2-18:1) [endoplasmic reticulum membrane]
   Note: Modeling reaction required for intercellular transport, gene unknown

2041. phosphatidate (1-16:1, 2-18:1) [endoplasmic reticulum membrane] SLIME rxn (r_4083)
   phosphatidate (1-16:1, 2-18:1) [endoplasmic reticulum membrane] => 0.67292 phosphatidate backbone [endoplasmic reticulum membrane] + 0.25441 C16:1 chain [cytoplasm] + 0.28247 C18:1 chain [cytoplasm]
   Note: SLIME reaction

2042. phosphatidate (1-18:0, 2-18:1) transport, lipid particle-ER membrane (r_3757)
   phosphatidate (1-18:0, 2-18:1) [lipid particle] <=> phosphatidate (1-18:0, 2-18:1) [endoplasmic reticulum membrane]
   Note: Modeling reaction required for intercellular transport, gene unknown

2043. phosphatidate (1-18:0, 2-18:1) transport, ER membrane-Golgi membrane (r_3803)
   phosphatidate (1-18:0, 2-18:1) [endoplasmic reticulum membrane] <=> phosphatidate (1-18:0, 2-18:1) [Golgi membrane]
   Note: Modeling reaction required for intercellular transport, gene unknown

2044. phosphatidate (1-18:0, 2-18:1) transport, ER membrane-vacuolar membrane (r_3835)
   phosphatidate (1-18:0, 2-18:1) [endoplasmic reticulum membrane] <=> phosphatidate (1-18:0, 2-18:1) [vacuolar membrane]
   Note: Modeling reaction required for intercellular transport, gene unknown

2045. phosphatidate (1-18:0, 2-18:1) transport, cell envelope-ER membrane (r_3909)
   phosphatidate (1-18:0, 2-18:1) [cell envelope] <=> phosphatidate (1-18:0, 2-18:1) [endoplasmic reticulum membrane]
   Note: Modeling reaction required for intercellular transport, gene unknown

2046. phosphatidate (1-18:0, 2-18:1) [endoplasmic reticulum membrane] SLIME rxn (r_4085)
   phosphatidate (1-18:0, 2-18:1) [endoplasmic reticulum membrane] => 0.70299 phosphatidate backbone [endoplasmic reticulum membrane] + 0.28448 C18:0 chain [cytoplasm] + 0.28247 C18:1 chain [cytoplasm]
   Note: SLIME reaction

2047. phosphatidate (1-18:0, 2-18:1) transport, ER membrane-mitochondrial membrane (t_1215)
   phosphatidate (1-18:0, 2-18:1) [endoplasmic reticulum membrane] <=> phosphatidate (1-18:0, 2-18:1) [mitochondrial membrane]

2048. phosphatidate (1-18:1, 2-18:1) transport, lipid particle-ER membrane (r_3758)
   phosphatidate (1-18:1, 2-18:1) [lipid particle] <=> phosphatidate (1-18:1, 2-18:1) [endoplasmic reticulum membrane]
   Note: Modeling reaction required for intercellular transport, gene unknown

2049. phosphatidate (1-18:1, 2-18:1) transport, ER membrane-Golgi membrane (r_3804)
   phosphatidate (1-18:1, 2-18:1) [endoplasmic reticulum membrane] <=> phosphatidate (1-18:1, 2-18:1) [Golgi membrane]
   Note: Modeling reaction required for intercellular transport, gene unknown

2050. phosphatidate (1-18:1, 2-18:1) transport, ER membrane-vacuolar membrane (r_3836)
   phosphatidate (1-18:1, 2-18:1) [endoplasmic reticulum membrane] <=> phosphatidate (1-18:1, 2-18:1) [vacuolar membrane]
   Note: Modeling reaction required for intercellular transport, gene unknown

2051. phosphatidate (1-18:1, 2-18:1) transport, cell envelope-ER membrane (r_3910)
   phosphatidate (1-18:1, 2-18:1) [cell envelope] <=> phosphatidate (1-18:1, 2-18:1) [endoplasmic reticulum membrane]
   Note: Modeling reaction required for intercellular transport, gene unknown

2052. phosphatidate (1-18:1, 2-18:1) [endoplasmic reticulum membrane] SLIME rxn (r_4087)
   phosphatidate (1-18:1, 2-18:1) [endoplasmic reticulum membrane] => 0.70098 phosphatidate backbone [endoplasmic reticulum membrane] + 0.56493 C18:1 chain [cytoplasm]
   Note: SLIME reaction

2053. phosphatidate (1-18:1, 2-18:1) transport, ER membrane-mitochondrial membrane (t_1216)
   phosphatidate (1-18:1, 2-18:1) [endoplasmic reticulum membrane] <=> phosphatidate (1-18:1, 2-18:1) [mitochondrial membrane]

2054. phosphatidyl-L-serine (1-16:0, 2-16:1) transport, ER membrane-mitochondrial membrane (r_3765)
   phosphatidyl-L-serine (1-16:0, 2-16:1) [endoplasmic reticulum membrane] <=> phosphatidyl-L-serine (1-16:0, 2-16:1) [mitochondrial membrane]
   Note: Modeling reaction required for intercellular transport, gene unknown

2055. phosphatidyl-L-serine (1-16:1, 2-16:1) transport, ER membrane-mitochondrial membrane (r_3766)
   phosphatidyl-L-serine (1-16:1, 2-16:1) [endoplasmic reticulum membrane] <=> phosphatidyl-L-serine (1-16:1, 2-16:1) [mitochondrial membrane]
   Note: Modeling reaction required for intercellular transport, gene unknown

2056. phosphatidyl-L-serine (1-18:0, 2-16:1) transport, ER membrane-mitochondrial membrane (r_3767)
   phosphatidyl-L-serine (1-18:0, 2-16:1) [endoplasmic reticulum membrane] <=> phosphatidyl-L-serine (1-18:0, 2-16:1) [mitochondrial membrane]
   Note: Modeling reaction required for intercellular transport, gene unknown

2057. phosphatidyl-L-serine (1-18:1, 2-16:1) transport, ER membrane-mitochondrial membrane (r_3768)
   phosphatidyl-L-serine (1-18:1, 2-16:1) [endoplasmic reticulum membrane] <=> phosphatidyl-L-serine (1-18:1, 2-16:1) [mitochondrial membrane]
   Note: Modeling reaction required for intercellular transport, gene unknown

2058. phosphatidyl-L-serine (1-16:0, 2-18:1) transport, ER membrane-mitochondrial membrane (r_3769)
   phosphatidyl-L-serine (1-16:0, 2-18:1) [endoplasmic reticulum membrane] <=> phosphatidyl-L-serine (1-16:0, 2-18:1) [mitochondrial membrane]
   Note: Modeling reaction required for intercellular transport, gene unknown

2059. phosphatidyl-L-serine (1-16:1, 2-18:1) transport, ER membrane-mitochondrial membrane (r_3770)
   phosphatidyl-L-serine (1-16:1, 2-18:1) [endoplasmic reticulum membrane] <=> phosphatidyl-L-serine (1-16:1, 2-18:1) [mitochondrial membrane]
   Note: Modeling reaction required for intercellular transport, gene unknown

2060. phosphatidyl-L-serine (1-18:0, 2-18:1) transport, ER membrane-mitochondrial membrane (r_3771)
   phosphatidyl-L-serine (1-18:0, 2-18:1) [endoplasmic reticulum membrane] <=> phosphatidyl-L-serine (1-18:0, 2-18:1) [mitochondrial membrane]
   Note: Modeling reaction required for intercellular transport, gene unknown

2061. phosphatidyl-L-serine (1-18:1, 2-18:1) transport, ER membrane-mitochondrial membrane (r_3772)
   phosphatidyl-L-serine (1-18:1, 2-18:1) [endoplasmic reticulum membrane] <=> phosphatidyl-L-serine (1-18:1, 2-18:1) [mitochondrial membrane]
   Note: Modeling reaction required for intercellular transport, gene unknown

2062. phosphatidylethanolamine (1-16:0, 2-16:1) transport, mitochondrial membrane-ER membrane (r_3773)
   phosphatidylethanolamine (1-16:0, 2-16:1) [mitochondrial membrane] <=> phosphatidylethanolamine (1-16:0, 2-16:1) [endoplasmic reticulum membrane]
   Note: Modeling reaction required for intercellular transport, gene unknown

2063. phosphatidylethanolamine (1-16:0, 2-16:1) transport, ER membrane-lipid particle (r_3739)
   phosphatidylethanolamine (1-16:0, 2-16:1) [endoplasmic reticulum membrane] <=> phosphatidylethanolamine (1-16:0, 2-16:1) [lipid particle]
   Note: Modeling reaction required for intercellular transport, gene unknown

2064. phosphatidylethanolamine (1-16:0, 2-16:1) transport, Golgi membrane-ER membrane (r_3821)
   phosphatidylethanolamine (1-16:0, 2-16:1) [Golgi membrane] <=> phosphatidylethanolamine (1-16:0, 2-16:1) [endoplasmic reticulum membrane]
   Note: Modeling reaction required for intercellular transport, gene unknown

2065. phosphatidylethanolamine (1-16:0, 2-16:1) transport, vacuolar membrane-ER membrane (r_3853)
   phosphatidylethanolamine (1-16:0, 2-16:1) [vacuolar membrane] <=> phosphatidylethanolamine (1-16:0, 2-16:1) [endoplasmic reticulum membrane]
   Note: Modeling reaction required for intercellular transport, gene unknown

2066. phosphatidylethanolamine (1-16:0, 2-16:1) transport, ER membrane-cell envelope (r_3885)
   phosphatidylethanolamine (1-16:0, 2-16:1) [endoplasmic reticulum membrane] <=> phosphatidylethanolamine (1-16:0, 2-16:1) [cell envelope]
   Note: Modeling reaction required for intercellular transport, gene unknown

2067. phosphatidylethanolamine (1-16:0, 2-16:1) [endoplasmic reticulum membrane] SLIME rxn (r_3997)
   phosphatidylethanolamine (1-16:0, 2-16:1) [endoplasmic reticulum membrane] => 0.68995 phosphatidylethanolamine backbone [endoplasmic reticulum membrane] + 0.25643 C16:0 chain [cytoplasm] + 0.25441 C16:1 chain [cytoplasm]
   Note: SLIME reaction

2068. phosphatidylethanolamine transport, ER membrane-cytoplasm (r_4005)
   phosphatidylethanolamine backbone [endoplasmic reticulum membrane] <=> phosphatidylethanolamine backbone [cytoplasm]
   Note: Modeling reaction required for intercellular transport, gene unknown

2069. phosphatidylethanolamine (1-16:1, 2-16:1) transport, mitochondrial membrane-ER membrane (r_3774)
   phosphatidylethanolamine (1-16:1, 2-16:1) [mitochondrial membrane] <=> phosphatidylethanolamine (1-16:1, 2-16:1) [endoplasmic reticulum membrane]
   Note: Modeling reaction required for intercellular transport, gene unknown

2070. phosphatidylethanolamine (1-16:1, 2-16:1) transport, ER membrane-lipid particle (r_3740)
   phosphatidylethanolamine (1-16:1, 2-16:1) [endoplasmic reticulum membrane] <=> phosphatidylethanolamine (1-16:1, 2-16:1) [lipid particle]
   Note: Modeling reaction required for intercellular transport, gene unknown

2071. phosphatidylethanolamine (1-16:1, 2-16:1) transport, Golgi membrane-ER membrane (r_3822)
   phosphatidylethanolamine (1-16:1, 2-16:1) [Golgi membrane] <=> phosphatidylethanolamine (1-16:1, 2-16:1) [endoplasmic reticulum membrane]
   Note: Modeling reaction required for intercellular transport, gene unknown

2072. phosphatidylethanolamine (1-16:1, 2-16:1) transport, vacuolar membrane-ER membrane (r_3854)
   phosphatidylethanolamine (1-16:1, 2-16:1) [vacuolar membrane] <=> phosphatidylethanolamine (1-16:1, 2-16:1) [endoplasmic reticulum membrane]
   Note: Modeling reaction required for intercellular transport, gene unknown

2073. phosphatidylethanolamine (1-16:1, 2-16:1) transport, ER membrane-cell envelope (r_3886)
   phosphatidylethanolamine (1-16:1, 2-16:1) [endoplasmic reticulum membrane] <=> phosphatidylethanolamine (1-16:1, 2-16:1) [cell envelope]
   Note: Modeling reaction required for intercellular transport, gene unknown

2074. phosphatidylethanolamine (1-16:1, 2-16:1) [endoplasmic reticulum membrane] SLIME rxn (r_3998)
   phosphatidylethanolamine (1-16:1, 2-16:1) [endoplasmic reticulum membrane] => 0.68794 phosphatidylethanolamine backbone [endoplasmic reticulum membrane] + 0.50883 C16:1 chain [cytoplasm]
   Note: SLIME reaction

2075. phosphatidylethanolamine (1-18:0, 2-16:1) transport, mitochondrial membrane-ER membrane (r_3775)
   phosphatidylethanolamine (1-18:0, 2-16:1) [mitochondrial membrane] <=> phosphatidylethanolamine (1-18:0, 2-16:1) [endoplasmic reticulum membrane]
   Note: Modeling reaction required for intercellular transport, gene unknown

2076. phosphatidylethanolamine (1-18:0, 2-16:1) transport, ER membrane-lipid particle (r_3741)
   phosphatidylethanolamine (1-18:0, 2-16:1) [endoplasmic reticulum membrane] <=> phosphatidylethanolamine (1-18:0, 2-16:1) [lipid particle]
   Note: Modeling reaction required for intercellular transport, gene unknown

2077. phosphatidylethanolamine (1-18:0, 2-16:1) transport, Golgi membrane-ER membrane (r_3823)
   phosphatidylethanolamine (1-18:0, 2-16:1) [Golgi membrane] <=> phosphatidylethanolamine (1-18:0, 2-16:1) [endoplasmic reticulum membrane]
   Note: Modeling reaction required for intercellular transport, gene unknown

2078. phosphatidylethanolamine (1-18:0, 2-16:1) transport, vacuolar membrane-ER membrane (r_3855)
   phosphatidylethanolamine (1-18:0, 2-16:1) [vacuolar membrane] <=> phosphatidylethanolamine (1-18:0, 2-16:1) [endoplasmic reticulum membrane]
   Note: Modeling reaction required for intercellular transport, gene unknown

2079. phosphatidylethanolamine (1-18:0, 2-16:1) transport, ER membrane-cell envelope (r_3887)
   phosphatidylethanolamine (1-18:0, 2-16:1) [endoplasmic reticulum membrane] <=> phosphatidylethanolamine (1-18:0, 2-16:1) [cell envelope]
   Note: Modeling reaction required for intercellular transport, gene unknown

2080. phosphatidylethanolamine (1-18:0, 2-16:1) [endoplasmic reticulum membrane] SLIME rxn (r_3999)
   phosphatidylethanolamine (1-18:0, 2-16:1) [endoplasmic reticulum membrane] => 0.71801 phosphatidylethanolamine backbone [endoplasmic reticulum membrane] + 0.25441 C16:1 chain [cytoplasm] + 0.28448 C18:0 chain [cytoplasm]
   Note: SLIME reaction

2081. phosphatidylethanolamine (1-18:1, 2-16:1) transport, mitochondrial membrane-ER membrane (r_3776)
   phosphatidylethanolamine (1-18:1, 2-16:1) [mitochondrial membrane] <=> phosphatidylethanolamine (1-18:1, 2-16:1) [endoplasmic reticulum membrane]
   Note: Modeling reaction required for intercellular transport, gene unknown

2082. phosphatidylethanolamine (1-18:1, 2-16:1) transport, ER membrane-lipid particle (r_3742)
   phosphatidylethanolamine (1-18:1, 2-16:1) [endoplasmic reticulum membrane] <=> phosphatidylethanolamine (1-18:1, 2-16:1) [lipid particle]
   Note: Modeling reaction required for intercellular transport, gene unknown

2083. phosphatidylethanolamine (1-18:1, 2-16:1) transport, Golgi membrane-ER membrane (r_3824)
   phosphatidylethanolamine (1-18:1, 2-16:1) [Golgi membrane] <=> phosphatidylethanolamine (1-18:1, 2-16:1) [endoplasmic reticulum membrane]
   Note: Modeling reaction required for intercellular transport, gene unknown

2084. phosphatidylethanolamine (1-18:1, 2-16:1) transport, vacuolar membrane-ER membrane (r_3856)
   phosphatidylethanolamine (1-18:1, 2-16:1) [vacuolar membrane] <=> phosphatidylethanolamine (1-18:1, 2-16:1) [endoplasmic reticulum membrane]
   Note: Modeling reaction required for intercellular transport, gene unknown

2085. phosphatidylethanolamine (1-18:1, 2-16:1) transport, ER membrane-cell envelope (r_3888)
   phosphatidylethanolamine (1-18:1, 2-16:1) [endoplasmic reticulum membrane] <=> phosphatidylethanolamine (1-18:1, 2-16:1) [cell envelope]
   Note: Modeling reaction required for intercellular transport, gene unknown

2086. phosphatidylethanolamine (1-18:1, 2-16:1) [endoplasmic reticulum membrane] SLIME rxn (r_4000)
   phosphatidylethanolamine (1-18:1, 2-16:1) [endoplasmic reticulum membrane] => 0.71599 phosphatidylethanolamine backbone [endoplasmic reticulum membrane] + 0.25441 C16:1 chain [cytoplasm] + 0.28247 C18:1 chain [cytoplasm]
   Note: SLIME reaction

2087. phosphatidylethanolamine (1-16:0, 2-18:1) transport, mitochondrial membrane-ER membrane (r_3777)
   phosphatidylethanolamine (1-16:0, 2-18:1) [mitochondrial membrane] <=> phosphatidylethanolamine (1-16:0, 2-18:1) [endoplasmic reticulum membrane]
   Note: Modeling reaction required for intercellular transport, gene unknown

2088. phosphatidylethanolamine (1-16:0, 2-18:1) transport, Golgi membrane-ER membrane (r_3825)
   phosphatidylethanolamine (1-16:0, 2-18:1) [Golgi membrane] <=> phosphatidylethanolamine (1-16:0, 2-18:1) [endoplasmic reticulum membrane]
   Note: Modeling reaction required for intercellular transport, gene unknown

2089. phosphatidylethanolamine (1-16:0, 2-18:1) transport, vacuolar membrane-ER membrane (r_3857)
   phosphatidylethanolamine (1-16:0, 2-18:1) [vacuolar membrane] <=> phosphatidylethanolamine (1-16:0, 2-18:1) [endoplasmic reticulum membrane]
   Note: Modeling reaction required for intercellular transport, gene unknown

2090. phosphatidylethanolamine (1-16:0, 2-18:1) transport, ER membrane-cell envelope (r_3889)
   phosphatidylethanolamine (1-16:0, 2-18:1) [endoplasmic reticulum membrane] <=> phosphatidylethanolamine (1-16:0, 2-18:1) [cell envelope]
   Note: Modeling reaction required for intercellular transport, gene unknown

2091. phosphatidylethanolamine (1-16:0, 2-18:1) [endoplasmic reticulum membrane] SLIME rxn (r_4001)
   phosphatidylethanolamine (1-16:0, 2-18:1) [endoplasmic reticulum membrane] => 0.71801 phosphatidylethanolamine backbone [endoplasmic reticulum membrane] + 0.25643 C16:0 chain [cytoplasm] + 0.28247 C18:1 chain [cytoplasm]
   Note: SLIME reaction

2092. phosphatidylethanolamine (1-16:1, 2-18:1) transport, mitochondrial membrane-ER membrane (r_3778)
   phosphatidylethanolamine (1-16:1, 2-18:1) [mitochondrial membrane] <=> phosphatidylethanolamine (1-16:1, 2-18:1) [endoplasmic reticulum membrane]
   Note: Modeling reaction required for intercellular transport, gene unknown

2093. phosphatidylethanolamine (1-16:1, 2-18:1) transport, ER membrane-lipid particle (r_3744)
   phosphatidylethanolamine (1-16:1, 2-18:1) [endoplasmic reticulum membrane] <=> phosphatidylethanolamine (1-16:1, 2-18:1) [lipid particle]
   Note: Modeling reaction required for intercellular transport, gene unknown

2094. phosphatidylethanolamine (1-16:1, 2-18:1) transport, Golgi membrane-ER membrane (r_3826)
   phosphatidylethanolamine (1-16:1, 2-18:1) [Golgi membrane] <=> phosphatidylethanolamine (1-16:1, 2-18:1) [endoplasmic reticulum membrane]
   Note: Modeling reaction required for intercellular transport, gene unknown

2095. phosphatidylethanolamine (1-16:1, 2-18:1) transport, vacuolar membrane-ER membrane (r_3858)
   phosphatidylethanolamine (1-16:1, 2-18:1) [vacuolar membrane] <=> phosphatidylethanolamine (1-16:1, 2-18:1) [endoplasmic reticulum membrane]
   Note: Modeling reaction required for intercellular transport, gene unknown

2096. phosphatidylethanolamine (1-16:1, 2-18:1) transport, ER membrane-cell envelope (r_3890)
   phosphatidylethanolamine (1-16:1, 2-18:1) [endoplasmic reticulum membrane] <=> phosphatidylethanolamine (1-16:1, 2-18:1) [cell envelope]
   Note: Modeling reaction required for intercellular transport, gene unknown

2097. phosphatidylethanolamine (1-16:1, 2-18:1) [endoplasmic reticulum membrane] SLIME rxn (r_4002)
   phosphatidylethanolamine (1-16:1, 2-18:1) [endoplasmic reticulum membrane] => 0.71599 phosphatidylethanolamine backbone [endoplasmic reticulum membrane] + 0.25441 C16:1 chain [cytoplasm] + 0.28247 C18:1 chain [cytoplasm]
   Note: SLIME reaction

2098. phosphatidylethanolamine (1-18:0, 2-18:1) transport, mitochondrial membrane-ER membrane (r_3779)
   phosphatidylethanolamine (1-18:0, 2-18:1) [mitochondrial membrane] <=> phosphatidylethanolamine (1-18:0, 2-18:1) [endoplasmic reticulum membrane]
   Note: Modeling reaction required for intercellular transport, gene unknown

2099. phosphatidylethanolamine (1-18:0, 2-18:1) transport, Golgi membrane-ER membrane (r_3827)
   phosphatidylethanolamine (1-18:0, 2-18:1) [Golgi membrane] <=> phosphatidylethanolamine (1-18:0, 2-18:1) [endoplasmic reticulum membrane]
   Note: Modeling reaction required for intercellular transport, gene unknown

2100. phosphatidylethanolamine (1-18:0, 2-18:1) transport, vacuolar membrane-ER membrane (r_3859)
   phosphatidylethanolamine (1-18:0, 2-18:1) [vacuolar membrane] <=> phosphatidylethanolamine (1-18:0, 2-18:1) [endoplasmic reticulum membrane]
   Note: Modeling reaction required for intercellular transport, gene unknown

2101. phosphatidylethanolamine (1-18:0, 2-18:1) transport, ER membrane-cell envelope (r_3891)
   phosphatidylethanolamine (1-18:0, 2-18:1) [endoplasmic reticulum membrane] <=> phosphatidylethanolamine (1-18:0, 2-18:1) [cell envelope]
   Note: Modeling reaction required for intercellular transport, gene unknown

2102. phosphatidylethanolamine (1-18:0, 2-18:1) [endoplasmic reticulum membrane] SLIME rxn (r_4003)
   phosphatidylethanolamine (1-18:0, 2-18:1) [endoplasmic reticulum membrane] => 0.74606 phosphatidylethanolamine backbone [endoplasmic reticulum membrane] + 0.28448 C18:0 chain [cytoplasm] + 0.28247 C18:1 chain [cytoplasm]
   Note: SLIME reaction

2103. phosphatidylethanolamine (1-18:1, 2-18:1) transport, mitochondrial membrane-ER membrane (r_3780)
   phosphatidylethanolamine (1-18:1, 2-18:1) [mitochondrial membrane] <=> phosphatidylethanolamine (1-18:1, 2-18:1) [endoplasmic reticulum membrane]
   Note: Modeling reaction required for intercellular transport, gene unknown

2104. phosphatidylethanolamine (1-18:1, 2-18:1) transport, Golgi membrane-ER membrane (r_3828)
   phosphatidylethanolamine (1-18:1, 2-18:1) [Golgi membrane] <=> phosphatidylethanolamine (1-18:1, 2-18:1) [endoplasmic reticulum membrane]
   Note: Modeling reaction required for intercellular transport, gene unknown

2105. phosphatidylethanolamine (1-18:1, 2-18:1) transport, vacuolar membrane-ER membrane (r_3860)
   phosphatidylethanolamine (1-18:1, 2-18:1) [vacuolar membrane] <=> phosphatidylethanolamine (1-18:1, 2-18:1) [endoplasmic reticulum membrane]
   Note: Modeling reaction required for intercellular transport, gene unknown

2106. phosphatidylethanolamine (1-18:1, 2-18:1) transport, ER membrane-cell envelope (r_3892)
   phosphatidylethanolamine (1-18:1, 2-18:1) [endoplasmic reticulum membrane] <=> phosphatidylethanolamine (1-18:1, 2-18:1) [cell envelope]
   Note: Modeling reaction required for intercellular transport, gene unknown

2107. phosphatidylethanolamine (1-18:1, 2-18:1) [endoplasmic reticulum membrane] SLIME rxn (r_4004)
   phosphatidylethanolamine (1-18:1, 2-18:1) [endoplasmic reticulum membrane] => 0.74405 phosphatidylethanolamine backbone [endoplasmic reticulum membrane] + 0.56493 C18:1 chain [cytoplasm]
   Note: SLIME reaction

2108. phosphatidylcholine (1-16:0, 2-16:1) transport, ER membrane-mitochondrial membrane (r_3781)
   phosphatidylcholine (1-16:0, 2-16:1) [endoplasmic reticulum membrane] <=> phosphatidylcholine (1-16:0, 2-16:1) [mitochondrial membrane]
   Note: Modeling reaction required for intercellular transport, gene unknown

2109. phosphatidylcholine (1-16:1, 2-16:1) transport, ER membrane-mitochondrial membrane (r_3782)
   phosphatidylcholine (1-16:1, 2-16:1) [endoplasmic reticulum membrane] <=> phosphatidylcholine (1-16:1, 2-16:1) [mitochondrial membrane]
   Note: Modeling reaction required for intercellular transport, gene unknown

2110. phosphatidylcholine (1-18:0, 2-16:1) transport, ER membrane-mitochondrial membrane (r_3783)
   phosphatidylcholine (1-18:0, 2-16:1) [endoplasmic reticulum membrane] <=> phosphatidylcholine (1-18:0, 2-16:1) [mitochondrial membrane]
   Note: Modeling reaction required for intercellular transport, gene unknown

2111. phosphatidylcholine (1-18:1, 2-16:1) transport, ER membrane-mitochondrial membrane (r_3784)
   phosphatidylcholine (1-18:1, 2-16:1) [endoplasmic reticulum membrane] <=> phosphatidylcholine (1-18:1, 2-16:1) [mitochondrial membrane]
   Note: Modeling reaction required for intercellular transport, gene unknown

2112. phosphatidylcholine (1-16:0, 2-18:1) transport, ER membrane-mitochondrial membrane (r_3785)
   phosphatidylcholine (1-16:0, 2-18:1) [endoplasmic reticulum membrane] <=> phosphatidylcholine (1-16:0, 2-18:1) [mitochondrial membrane]
   Note: Modeling reaction required for intercellular transport, gene unknown

2113. phosphatidylcholine (1-16:1, 2-18:1) transport, ER membrane-mitochondrial membrane (r_3786)
   phosphatidylcholine (1-16:1, 2-18:1) [endoplasmic reticulum membrane] <=> phosphatidylcholine (1-16:1, 2-18:1) [mitochondrial membrane]
   Note: Modeling reaction required for intercellular transport, gene unknown

2114. phosphatidylcholine (1-18:0, 2-18:1) transport, ER membrane-mitochondrial membrane (r_3787)
   phosphatidylcholine (1-18:0, 2-18:1) [endoplasmic reticulum membrane] <=> phosphatidylcholine (1-18:0, 2-18:1) [mitochondrial membrane]
   Note: Modeling reaction required for intercellular transport, gene unknown

2115. phosphatidylcholine (1-18:1, 2-18:1) transport, ER membrane-mitochondrial membrane (r_3788)
   phosphatidylcholine (1-18:1, 2-18:1) [endoplasmic reticulum membrane] <=> phosphatidylcholine (1-18:1, 2-18:1) [mitochondrial membrane]
   Note: Modeling reaction required for intercellular transport, gene unknown

2116. phosphatidyl-L-serine (1-16:0, 2-16:1) transport, ER membrane-Golgi membrane (r_3813)
   phosphatidyl-L-serine (1-16:0, 2-16:1) [endoplasmic reticulum membrane] <=> phosphatidyl-L-serine (1-16:0, 2-16:1) [Golgi membrane]
   Note: Modeling reaction required for intercellular transport, gene unknown

2117. phosphatidyl-L-serine (1-16:1, 2-16:1) transport, ER membrane-Golgi membrane (r_3814)
   phosphatidyl-L-serine (1-16:1, 2-16:1) [endoplasmic reticulum membrane] <=> phosphatidyl-L-serine (1-16:1, 2-16:1) [Golgi membrane]
   Note: Modeling reaction required for intercellular transport, gene unknown

2118. phosphatidyl-L-serine (1-18:0, 2-16:1) transport, ER membrane-Golgi membrane (r_3815)
   phosphatidyl-L-serine (1-18:0, 2-16:1) [endoplasmic reticulum membrane] <=> phosphatidyl-L-serine (1-18:0, 2-16:1) [Golgi membrane]
   Note: Modeling reaction required for intercellular transport, gene unknown

2119. phosphatidyl-L-serine (1-18:1, 2-16:1) transport, ER membrane-Golgi membrane (r_3816)
   phosphatidyl-L-serine (1-18:1, 2-16:1) [endoplasmic reticulum membrane] <=> phosphatidyl-L-serine (1-18:1, 2-16:1) [Golgi membrane]
   Note: Modeling reaction required for intercellular transport, gene unknown

2120. phosphatidyl-L-serine (1-16:0, 2-18:1) transport, ER membrane-Golgi membrane (r_3817)
   phosphatidyl-L-serine (1-16:0, 2-18:1) [endoplasmic reticulum membrane] <=> phosphatidyl-L-serine (1-16:0, 2-18:1) [Golgi membrane]
   Note: Modeling reaction required for intercellular transport, gene unknown

2121. phosphatidyl-L-serine (1-16:1, 2-18:1) transport, ER membrane-Golgi membrane (r_3818)
   phosphatidyl-L-serine (1-16:1, 2-18:1) [endoplasmic reticulum membrane] <=> phosphatidyl-L-serine (1-16:1, 2-18:1) [Golgi membrane]
   Note: Modeling reaction required for intercellular transport, gene unknown

2122. phosphatidyl-L-serine (1-18:0, 2-18:1) transport, ER membrane-Golgi membrane (r_3819)
   phosphatidyl-L-serine (1-18:0, 2-18:1) [endoplasmic reticulum membrane] <=> phosphatidyl-L-serine (1-18:0, 2-18:1) [Golgi membrane]
   Note: Modeling reaction required for intercellular transport, gene unknown